MNXR97035: Cytochrome oxidase bo3 (ubiquinol-8: 2.5 protons)

Reaction: 5 PMF (MNXM01) [side 1] + 2 ubiquinone-8 (MNXM1368798) [side 2] + 2 H2O (WATER) [side 2] = 5 PMF (MNXM01) [side 2] + 2 ubiquinol-8 (MNXM191) [side 2] + O2 (MNXM735438) [side 2]
Mass and charge balanced. Transport between compartments.
Compounds:
- PMF (MNXM01; mnx:PMF), H, charge 1, SMILES [H+]
- ubiquinone-8 (MNXM1368798; chebi:61683), C49H74O4, charge 0, SMILES COC1=C(OC)C(=O)C(C/C=C(\C)CC/C=C(\C)CC/C=C(\C)CC/C=C(\C)CC/C=C(\C)CC/C=C(\C)CC/C=C(\C)CCC=C(C)C)=C(C)C1=O
- H2O (WATER; mnx:WATER), H2O, charge 0, SMILES [H]O[H]
- ubiquinol-8 (MNXM191; chebi:61682), C49H76O4, charge 0, SMILES COC1=C(O)C(C)=C(C/C=C(\C)CC/C=C(\C)CC/C=C(\C)CC/C=C(\C)CC/C=C(\C)CC/C=C(\C)CC/C=C(\C)CCC=C(C)C)C(O)=C1OC
- O2 (MNXM735438; chebi:15379), O2, charge 0, SMILES O=O

The same reaction in each source database:
- BiGG CYTBO3 (Cytochrome oxidase bo3 (ubiquinol-8: 2.5 protons)): H2O H2O [cytosol] + Ubiquinone-8 [cytosol] + 2.5 H+ [extracellular] = 2.5 H+ [cytosol] + 0.5 O2 O2 [cytosol] + Ubiquinol-8 [cytosol]
- ModelSEED rxn10113 (cytochrome oxidase bo3 (ubiquinol-8: 2.5 protons); CYTBO3): 0.5 O2 [inside] + 2.5 H+ [inside] + Ubiquinol-8 [inside] = H2O [inside] + 2.5 H+ [outside] + Ubiquinone-8 [inside]
